Cellular and Molecular mechanisms regulating Neural Crest (NC) cell migration and polarity
Polarity and migration of cranial and cardiac neural crest cells: underlying molecular mechanisms and disease implications. Esteban Salinas, et al. Front Cell Dev Biol. 2024;12(NA). PMC11743681, F1

Cellular and Molecular mechanisms regulating Neural Crest (NC) cell migration and polarity. (A) Schematic representation of a group of collectively migrating NC cells with polarized leader cells at the forefront. The in vivo migration routes are delineated by confinement boundaries expressing different members of the ephrin/Eph family. A highlighted box indicates two of the leader cells in the group, expanded in (B, C). (B) Enlarged view of the leader cells showing the antagonistic regulation of RhoA and Rac1. RhoA facilitates cellular retraction at the posterior edge, while Rac1 promotes protrusions at the anterior edge. Rac1 activity is modulated by several pathways including Trio and Cdc42. The CXCR4/Sdf1 signaling pathway, originating from placodal cells, guides the migratory trajectories of NC cells. Meanwhile, C3a signaling, released by the NC cells themselves, helps maintain their cohesion through a mechanism of co-attraction by regulating Rac1 activity. Contact Inhibition of Locomotion (CIL) is driven by Rac1 inhibition at the cell-cell contacts. This process is intricately regulated by the activation of Ric8A, which activates Gα proteins. Then Gα proteins activates Par3 that inhibits Trio at cell-cell contacts, leading to a specific localized Rac1 inhibition and ensuring proper cell retraction. (C) Planar Cell Polarity (PCP) at the leading edge is regulated by the WNT signaling pathway, which activates Frizzled receptors. This, in turn, activate Dishevelled (Dsh/Dvl) and PTK7, leading to the downstream activation of RhoA. RhoA inhibits Trio and Rac1 to ensure proper cell polarity. Calponin-2 (Cnn2) at the leading edge induces protrusion formation necessary for cell migration. This regulation is crucial for maintaining the balance between cell protrusion and retraction, enabling directed migration

Possible Homo sapiens genes, matched automatically to the figure's text: RHOA, CDC42, TRIO, RAC1, CXCR4, CNN2, PTK7
